# Vitamin K-dependent protein C (gene PROC, UniProt P04070, HMDBP02002, locus 2q13-q14); also called Activation peptide, Anticoagulant protein C, Autoprothrombin IIA, Blood coagulation factor XIV, Vitamin K-dependent protein C heavy chain, Vitamin K-dependent protein C light chain

Organism: Homo sapiens
EC: 3.4.21.69
Location: Cytoplasmic
General function: Involved in calcium ion binding
Specific function: Protein C is a vitamin K-dependent serine protease that regulates blood coagulation by inactivating factors Va and VIIIa in the presence of calcium ions and phospholipids
Domains: Trypsin (PF00089), Gla (PF00594)

## Associated metabolites
Calcium; Menadione (PMID 17139284, 17016423, 17215245); Sodium Tetradecyl Sulfate (PMID 17016423, 1344580, 11752352, 19442540)

## Gene Ontology
Component: extracellular region
Function: cation binding; serine-type endopeptidase activity; endopeptidase activity; peptidase activity, acting on l-amino acid peptides; peptidase activity; catalytic activity; ion binding; metal ion binding; binding; hydrolase activity; calcium ion binding
Process: blood coagulation; macromolecule metabolic process; protein metabolic process; hemostasis; regulation of body fluid levels; proteolysis; metabolic process; multicellular organismal process

## References
PMID 15815621, PMID 15489334, PMID 16335952, PMID 2991859, PMID 2991887, PMID 3511471, PMID 8560401, PMID 8477066, PMID 6589623, PMID 7878626, PMID 1694179, PMID 1544894, PMID 8003977, PMID 9003757, PMID 8446940, PMID 2437584, PMID 2602169, PMID 1868249, PMID 1347706, PMID 1611081, PMID 1511988, PMID 1511989, PMID 1301959, PMID 1593215, PMID 8324221, PMID 8499565, PMID 8499568, PMID 8292730, PMID 8398832, PMID 7919373, PMID 7841323, PMID 7841324, PMID 7865674, PMID 7974343, PMID 7605880, PMID 7792728, PMID 8829639, PMID 9798967